Organism: Salmonella gallinarum

Sub-pathway: chorismate from D-erythrose 4-phosphate and phosphoenolpyruvate
Step 6 of 7: 3-phosphoshikimate 1-carboxyvinyltransferase, gene aroA, UniProt P22299, EC 2.5.1.19
  3-phosphoshikimate + phosphoenolpyruvate => 5-O-(1-carboxyvinyl)-3-phosphoshikimate + phosphate [RHEA:21256]
  Location: Cytoplasm
  Function: Catalyzes the transfer of the enolpyruvyl moiety of phosphoenolpyruvate (PEP) to the 5-hydroxyl of shikimate-3-phosphate (S3P) to produce enolpyruvyl shikimate-3-phosphate and inorganic phosphate.
  Evidence for the pathway: by sequence model

Pathway: chorismate biosynthesis (metabolic intermediate biosynthesis) in Salmonella gallinarum.
